# TAS2R20
Organism: Homo sapiens
Protein name: Taste receptor type 2 member 20

Ligands in cell-cell communication lists:
- (-)-alpha-Narcotine: listed by MetaLinksDB; metabolite binding; score 914
- (±)-alpha-Narcotine: listed by MetaLinksDB; metabolite binding; score 909
- 2-Ethylpyrazine: listed by MetaLinksDB; metabolite binding; score 900
- Amygdalin: listed by MetaLinksDB; metabolite binding; score 913
- Arbutin: listed by MetaLinksDB; metabolite binding; score 900
- Coumarin: listed by MetaLinksDB; metabolite binding; score 900
- Isohumulone A: listed by MetaLinksDB; metabolite binding; score 900
- Quassin: listed by MetaLinksDB; metabolite binding; score 900